MAP3K1: innate immunity interactions
Curated in InnateDB. Organism: Homo sapiens.

Complex of 3 interactors (physical association). coimmunoprecipitation, synovial cell, synovial tissue, PMID 18182252
IKBKB physically interacts with MAP3K1 (physical interaction). anti tag coimmunoprecipitation, fibroblast, kidney, PMID 9819420; enzymatic study, PMID 11057907; enzymatic study, PMID 9819420; enzymatic study, PMID 16286467
MAP2K1 interacts with MAP3K1 (physical association). anti tag coimmunoprecipitation, PMID 17110930; anti bait coimmunoprecipitation, embryonic kidney cell line, PMID 10969079; affinity chromatography technology, PMID 10969079; affinity chromatography technology, PMID 14500727
MAP3K1 interacts with MAP2K4 (physical association). coimmunoprecipitation, synovial cell, synovial tissue, PMID 18182252; affinity chromatography technology, PMID 10713157; affinity chromatography technology, PMID 14500727; affinity chromatography technology, PMID 15299005; affinity chromatography technology, PMID 9808624
MAP3K1 interacts with MAPK1 (physical association). anti bait coimmunoprecipitation, embryonic kidney cell line, PMID 10969079; affinity chromatography technology, PMID 10969079
PKD1 interacts with MAP3K1 (physical association; PKD1 dna). chromatin immunoprecipitation assay, epithelial cell, embryonic kidney cell line, PMID 20923779
Phosphorylation of MAP2K1 by MAP3K1 (phosphorylation; MAP3K1 as enzyme, MAP2K1 as enzyme target). in-gel kinase assay, kidney cell line, PMID 12456688
Phosphorylation of IKBKB by MAP3K1 (phosphorylation; IKBKB as enzyme target, MAP3K1 as enzyme). in-gel kinase assay, PMID 9819420
Phosphorylation of MAP3K1 by MAP4K1 (phosphorylation; MAP4K1 as enzyme, MAP3K1 as enzyme target). protein kinase assay, B cell, Burkitt lymphoma cell line, PMID 8824585
Phosphorylation of MAP3K1 by PAK1 (phosphorylation; PAK1 as enzyme, MAP3K1 as enzyme target). protein kinase assay, embryonic kidney cell line, PMID 12228228
Phosphorylation of CHUK by MAP3K1 (phosphorylation; CHUK as enzyme target, MAP3K1 as enzyme). in-gel kinase assay, epithelial cell, cervical cancer cell line, PMID 10713178
Phosphorylation of MAP2K4 by MAP3K1 (phosphorylation; MAP3K1 as enzyme, MAP2K4 as enzyme target). in-gel kinase assay, kidney cell line, PMID 12456688
RAF1 interacts with MAP3K1 (physical association). anti bait coimmunoprecipitation, T-lymphocyte, PMID 10969079; affinity chromatography technology, PMID 10969079